# Demethylspheroidene
KEGG compound C15898

## Properties
  Formula: C40H58O
  Exact mass: 554.4488
  Mol weight: 554.89

## Reactions
  Chloroxanthin <=> Demethylspheroidene (R07534, EC 1.3.99.27)
  Demethylspheroidene + S-Adenosyl-L-methionine <=> Spheroidene + S-Adenosyl-L-homocysteine (R07535, EC 2.1.1.210)

## Pathways
  Carotenoid biosynthesis (map00906)
  Metabolic pathways (map01100)
  Biosynthesis of secondary metabolites (map01110)

## Classification
  Lipids > PR  Prenol lipids > PR01 Isoprenoids > PR0107 C40 isoprenoids (tetraterpenes)

## Cross-references
  PubChem: 47205217
  LIPIDMAPS: LMPR01070120
  KNApSAcK: C00000923
  NIKKAJI: J1.629.941C
